SOX (SOX (SRY-related HMG-box) family of transcription factors)
Signalling relations curated in SPIKE. Organism: Homo sapiens.
SOX (SRY-related HMG-box) family of transcription factors involved in the regulation of embryonic development and in the determination of the cell fate.

Family with members: SOX1, SOX10, SOX13, SOX9, SOX2